Pathway figure: Pentose phosphate pathway (PPP) in neuronal energy metabolism
Paper: The return of metabolism: biochemistry and physiology of the pentose phosphate pathway. Anna Stincone, et al. Biol Rev Camb Philos Soc. 2015 Aug;90(3):927-963. PMC4470864, F7

Caption: The pentose phosphate pathway (PPP) in neuronal energy metabolism. Schematic representation of glucose metabolism in neurons (left) and astrocytes (right). Metabolic regulators differentially expressed between neurons and astrocytes are highlighted. Summarized is evidence that astrocytes ferment glucose to lactate which is secreted aside GSH into the intracellular space. Neurons then uptake lactate and GSH; lactate is then converted to pyruvate and enters the tricarboxylic acid cycle to generate ATP over the respiratory chain. Abbreviations: as in ; GSH, glutathione; GSSG, glutathione disulfide; GLUT, glucose transporters; GR, glutathione reductase; GPx, glutathione peroxidase; LDH, lactate dehydrogenase; MCT, monocarboxylate transporter.
